Glutathione Metabolism in an organism that the file does not name
Subsystem of OptFlux repository model iCce806, a genome-scale metabolic model of an organism that the file does not name. It holds 4 reactions and 5 genes.

reaction | equation | compartment | EC | gene rule | PMID
r_GTHR: glutathione disulfide reductase | 2 Reduced glutathione + Nicotinamide adenine dinucleotide phosphate ⇌ Oxidized glutathione + H+ + Nicotinamide adenine dinucleotide phosphate reduced | cytosol | 1.8.1.7 | cce_4626 | -
r_GTHS: glutathione_synthase | ATP + gamma L Glutamyl L cysteine + Glycine → ADP + Reduced glutathione + H+ + Phosphate | cytosol | 6.3.2.3 | cce_0490 | -
r_GTMLT: g_glutamyltransferase | L Alanine + Reduced glutathione → Cys Gly + 5 L Glutamyl L amino acid | cytosol | 2.3.2.2 | (cce_2896) or (cce_1522) | -
r_TRIA: membrane alanyl aminopeptidase | Cys Gly + H2O ⇌ L Cysteine + Glycine | cytosol | 3.4.11.2 | cce_0144 | -